arginine succinyltransferase (Arginine N-succinyltransferase, astA, UniProt P0AE37)

Organism: Escherichia coli K-12
EC: 2.3.1.109

Function:
Involved in arginine N-succinyltransferase activity. Catalyzes the transfer of succinyl-CoA to arginine to produce N(2)-succinylarginine.

Reactions catalysed:
L-Arginine + Succinyl-CoA => Coenzyme A + Hydrogen Ion +  N2-succinyl-L-arginine